glycine betaine degradation II (mammalian)

Organisms with evidence: Rattus norvegicus, Homo sapiens, Pseudomonas aeruginosa, Arabidopsis thaliana, Saccharomyces cerevisiae, Mycoplasmoides pneumoniae M129, Hyphomicrobium methylovorum, Escherichia coli str. K-12 substr. MG1655, Sinorhizobium meliloti 1021, Methylorubrum extorquens AM1
Source: MetaCyc
The source copy stores no step order; order and directions below are inferred from shared metabolites.

Reactions in order:
1. L-homocysteine + glycine betaine => L-methionine + N,N-dimethylglycine (EC 2.1.1.5; 2.1.1.5-RXN)
   enzyme: glycine betaine-homocysteine methyltransferase, gene not recorded (protein glycine betaine-homocysteine methyltransferase subunit); inhibited by betaine aldehyde, choline, N,N-dimethylglycine
   enzyme: betaine-homocysteine S-methyltransferase [Rattus norvegicus], encoded by Bhmt (O09171); cofactors: Zn2+; inhibited by N,N,N-trimethylaminomethaneboronate (competitive)
   enzyme: betaine--homocysteine S-methyltransferase [Homo sapiens], encoded by BHMT (Q93088)
   enzyme: glycine betaine transmethylase [Pseudomonas aeruginosa], encoded by gbt (Q9HZC6)
2. N,N-dimethylglycine + a tetrahydrofolate + an oxidized electron-transfer flavoprotein + H+ => sarcosine + a 5,10-methylenetetrahydrofolate + a reduced electron-transfer flavoprotein (EC 1.5.8.4; DIMETHYLGLYCINE-DEHYDROGENASE-RXN)
   enzyme: dimethylglycine dehydrogenase [Rattus norvegicus], encoded by Dmgdh (Q63342); cofactors: FAD
   enzyme: dimethylglycine dehydrogenase [Homo sapiens], encoded by DMGDH (Q9UI17); located in mitochondrion
3. sarcosine + a tetrahydrofolate + an oxidized electron-transfer flavoprotein + H+ => glycine + a 5,10-methylenetetrahydrofolate + a reduced electron-transfer flavoprotein (EC 1.5.8.3; RXN-22741)
   enzyme: sarcosine dehydrogenase, gene not recorded
4. L-serine + a tetrahydrofolate <=> glycine + a 5,10-methylenetetrahydrofolate + H2O (EC 2.1.2.1; GLYOHMETRANS-RXN)
   enzyme: serine hydroxymethyltransferase [Arabidopsis thaliana], encoded by SHM1 (At4g37930)
   enzyme: serine hydroxymethyltransferase [Saccharomyces cerevisiae], encoded by SHM2 (YLR058C), SHM1 (YBR263W)
   enzyme: 5,10-methylenetetrahydrofolate:glycine hydroxymethyltransferase, gene not recorded (protein serine hydroxymethyltransferase)
   enzyme: serine hydroxymethyltransferase, gene not recorded (protein serine hydroxymethyltransferase subunit); cofactors: a tetrahydrofolate; inhibited by glyoxylate, pyridoxal 5'-phosphate, Na+, K+, Ca2+
   enzyme: serine hydroxymethyltransferase [Homo sapiens], encoded by SHMT2 (P34897); located in mitochondrion
   enzyme: serine hydroxymethyltransferase [Mycoplasma pneumoniae], encoded by glyA (MPN_576); located in cytosol
   enzyme: serine hydroxymethyltransferase [Homo sapiens], encoded by SHMT1 (P34896); located in cytosol
   enzyme: serine hydroxymethyltransferase, gene not recorded
   enzyme: serine hydroxymethyltransferase [Hyphomicrobium methylovorum], encoded by glyA (P34895); cofactors: pyridoxal 5'-phosphate
   enzyme: 5,10-methylenetetrahydrofolate:glycine hydroxymethyltransferase [Escherichia coli], encoded by glyA (b2551); cofactors: pyridoxal 5'-phosphate; inhibited by methylmethanethiosulfonate, 5,5'-dithio-bis-2-nitrobenzoate, chloride (competitive), D-alanine; located in cytosol
   enzyme: serine hydroxymethyltransferase, gene not recorded; cofactors: pyridoxal 5'-phosphate; inhibited by pyridoxamine 5'-phosphate
   enzyme: serine hydroxymethyltransferase [Sinorhizobium meliloti], encoded by glyA1 (R01208); cofactors: pyridoxal 5'-phosphate
   enzyme: 5,10-methylenetetrahydrofolate:glycine hydroxymethyltransferase [Methylobacterium extorquens], encoded by glyA; located in cytosol

Genes (11): Bhmt, BHMT, gbt, Dmgdh, DMGDH, SHM1, SHM2, SHMT2, glyA, SHMT1, glyA1

Identifier: PWY-3661-1
Pathway class: Glycine Betaine Degradation
Expected taxonomic range: Mammalia
